Regulog: SaeR - Staphylococcaceae
Species: Staphylococcaceae
Database: RegPrecise 3
Biological process: Virulence
Effector: SaeS, sensor histidine kinase
Regulator family: OmpR
Regulator type: Transcription factor
Regulation mode: activator
Genomes: Staphylococcus aureus subsp. aureus N315 (32 genes); Staphylococcus epidermidis ATCC 12228 (6 genes); Staphylococcus carnosus subsp. carnosus TM300 (7 genes); Staphylococcus capitis SK14 (6 genes)
Most common sites: ATTAATAAATAGTTAA, GTTAATAAATAGTTAA, TTTAATAAATAGTTAA, TTTAATTCTTTTTTAA, GTTAATGCTTTGTTTA, GTTAATATATAGTTAA

Regulated gene orthologs, most conserved first:
- saeP (hypothetical protein SaeP): 4 of 4 genomes (SA0663, SE0481, Sca_0350, STACA0001_0321)
- saeQ (hypothetical protein SaeQ): 4 of 4 genomes (SA0662, SE0480, Sca_0351, STACA0001_0322)
- saeR (response regulator SaeR): 4 of 4 genomes (SA0661, SE0479, Sca_0352, STACA0001_0323)
- saeS (histidine protein kinase SaeS): 4 of 4 genomes (SA0660, SE0478, Sca_0353, STACA0001_0324)
- sbi (IgG-binding protein SBI): 2 of 4 genomes (SA2206, Sca_1511)
- SA0213 (putative membrane protein): 2 of 4 genomes (SA0213, STACA0001_0021)
- SE2396 (transporter): 2 of 4 genomes (SE2396, STACA0001_1401)
- coa (staphylocoagulase precursor): 1 of 4 genomes (SA0222)
- tst (toxic shock syndrome toxin-1): 1 of 4 genomes (SA1819)
- splA (serine protease SplA): 1 of 4 genomes (SA1631)
- set15 (superantigen-like protein): 1 of 4 genomes (SA0393)
- SA0394 (hypothetical protein): 1 of 4 genomes (SA0394)
- set13 (superantigen-like protein): 1 of 4 genomes (SA0389)
- set11 (superantigen-like protein): 1 of 4 genomes (SA0387)
- sak (staphylokinase): 1 of 4 genomes (SA1758)
- SA1818 (lipoprotein involved in pathogenicity): 1 of 4 genomes (SA1818)
- SA1754 (hypothetical protein): 1 of 4 genomes (SA1754)
- SA1633 (beta-lactamase): 1 of 4 genomes (SA1633)
- SA1000 (similar to fibrinogen binding protein): 1 of 4 genomes (SA1000)
- SA0357 (hypothetical protein similar to exotoxin 2): 1 of 4 genomes (SA0357)
- map (MHC class II analog protein): 1 of 4 genomes (SA1751)
- lukS (leukocidin lukS): 1 of 4 genomes (SA1813)
- lukF (leukocidin lukF): 1 of 4 genomes (SA1812)
- lukE (leukotoxin LukE): 1 of 4 genomes (SA1638)
- lukD (leukotoxin, LukD): 1 of 4 genomes (SA1637)
- lpl1 (lipoprotein involved in pathogenicity): 1 of 4 genomes (SA0396)
- lpl2 (lipoprotein involved in pathogenicity): 1 of 4 genomes (SA0397)
- lpl3 (lipoprotein involved in pathogenicity): 1 of 4 genomes (SA0398)
- hlgC (gamma-hemolysin component C): 1 of 4 genomes (SA2208)
- hlgB (gamma-hemolysin component B): 1 of 4 genomes (SA2209)
- hla (alpha-hemolysin): 1 of 4 genomes (SA1007)
- SA1003 (similar to fibrinogen binding protein): 1 of 4 genomes (efb)
- nuSA0213ll (putative membrane protein): 1 of 4 genomes (SE0163)
